Ligand: BayCysLT2
Type: synthetic organic

Targets:
- CysLT1 receptor [CYSLTR1] (antagonist; pA2 6.4; human; against LTD4 Ca2+ mobilisation assay in COS-7 cells; PMID 21753081)
- CysLT2 receptor [CYSLTR2] (antagonist, selective; pA2 8.4; human; PMID 21753081)
- CysLT2 receptor [CYSLTR2] (antagonist, selective; pA2 8.3; human; PMID 21753081)
- CysLT2 receptor [CYSLTR2] (antagonist, selective; pIC50 6.6-7.3; human; PMID 21903747)